Curated chemical-gene interactions, Comparative Toxicogenomics Database
Organism: Mus musculus

Interactions in context:
- [BX 471 co-treated with C 021 compound co-treated with the compound] results in increased expression of ACTN2 mRNA (PMID 31023824)
- [BX 471 co-treated with C 021 compound co-treated with the compound] results in increased expression of ACTN2 protein (PMID 31023824)
- [BX 471 co-treated with C 021 compound co-treated with the compound] results in decreased expression of COL1A1 mRNA (PMID 31023824)
- [BX 471 co-treated with C 021 compound co-treated with the compound] results in decreased expression of COL1A2 mRNA (PMID 31023824)
- [BX 471 co-treated with C 021 compound co-treated with the compound] results in increased expression of MYH6 mRNA (PMID 31023824)
- [BX 471 co-treated with C 021 compound co-treated with the compound] results in increased expression of RYR2 mRNA (PMID 31023824)
- [BX 471 co-treated with C 021 compound co-treated with the compound] results in increased expression of TNNT2 mRNA (PMID 31023824)
- [BX 471 co-treated with C 021 compound co-treated with the compound] results in increased expression of TNNT2 protein (PMID 31023824)

Effects on cell and tissue processes:
- [BX 471 co-treated with C 021 compound co-treated with the compound] inhibits the reaction [[CCL3 protein co-treated with CCL6 protein co-treated with CCL17 protein] results in increased negative regulation of cardiac muscle cell differentiation], in Embryo, Mammalian, Fibroblasts, Cells, Cultured (PMID 31023824)
- [BX 471 co-treated with C 021 compound co-treated with the compound] results in increased positive regulation of cardiac muscle cell differentiation, in Embryo, Mammalian, Fibroblasts, Cells, Cultured (PMID 31023824)
- [BX 471 co-treated with the compound] results in increased positive regulation of cardiac muscle cell differentiation, in Embryo, Mammalian, Fibroblasts, Cells, Cultured (PMID 31023824)
- [C 021 compound co-treated with the compound] results in increased positive regulation of cardiac muscle cell differentiation, in Embryo, Mammalian, Fibroblasts, Cells, Cultured (PMID 31023824)
- the compound results in increased positive regulation of cardiac muscle cell differentiation, in Embryo, Mammalian, Fibroblasts, Cells, Cultured (PMID 31023824)

Compound: Maraviroc (MeSH D000077592)
